Causal activity model. Organism: Homo sapiens.

1. protein binding, enabled by TMEM258 [PMID 27974209]
   input: RPN1 [PMID 27974209]
2. activity of TMEM258 [PMID 27974209]
   is causally upstream of or within step 3 (protein secretion) [PMID 27974209]
3. protein secretion
   input: serine protease inhibitor complex [PMID 27974209]
4. activity of TMEM258 [PMID 27974209]
   is causally upstream of or within response to endoplasmic reticulum stress [PMID 27974209]
5. activity of TMEM258 [PMID 27974209]
   is causally upstream of or within protein N-linked glycosylation [PMID 27974209]
6. protein binding, enabled by RPN1 [PMID 27974209]
   input: TMEM258 [PMID 27974209]
Other statements:
- TMEM258 (located in endoplasmic reticulum) [PMID 27974209]

Gene products: RPN1, TMEM258

Model: enabled by TMEM258 Hsap PMID:27974209